EC 2.7.1.173: nicotinate riboside kinase (BRENDA)
Reaction: ATP + beta-D-ribosylnicotinate = ADP + nicotinate beta-D-ribonucleotide
Class: Transferases > Transferring phosphorus-containing groups > Phosphotransferases with an alcohol group as acceptor
Synonyms: NaR kinase, nicotinamide riboside kinase, nicotinic acid riboside kinase, Nrk, NRK1, Nrk2, ribosylnicotinic acid kinase
KEGG pathways: Nicotinate and nicotinamide metabolism
MetaCyc pathways: NAD salvage (plants); NAD salvage pathway IV (from nicotinamide riboside)

Khan, J.A.; Xiang, S.; Tong, L. Crystal structure of human nicotinamide riboside kinase (2007), Structure, 15, 1005-1013.
Organisms: Homo sapiens
Protein: NMRK1 (Q9NWW6)
Reaction and mechanism: ATP + beta-D-ribosylnicotinate = ADP + nicotinate beta-D-ribonucleotide (catalytic mechanism, overview)
Natural substrates and products: ATP + beta-D-ribosylnicotinamide -> ADP + nicotinamide beta-D-ribonucleotide
Substrates and products: ATP + nicotinamide mononucleotide -> ADP + nicotinamide mononucleotide phosphate (binding mode of the substrate, overview); ATP + tiazofurin -> ADP + ? (binding mode of the substrate, overview); ADP binding mode, overview
Cofactors: ATP
Metals and ions: Mg2+ (required)
Function: physiological function (nicotinamide riboside kinase has an important role in the biosynthesis of NAD+ as well as the activation of tiazofurin and other nicotinamide riboside analogues for anticancer therapy)
Subunits: the structure of NRK1 contains a central, five-stranded parallel beta sheet, with five alpha helices on both faces, overview
pH optimum: 7.9 (assay at)
Temperature optimum: 37 °C (assay at)
Crystal structure: NRK1 in complex with the reaction product nicotinamide mononucleotide, and NRK1 in a ternary complex with ADP and the anticancer drug tiazofurin, sitting-drop vapor-diffusion method, 22°C, mixing of protein solution containing 20 mg/ml protein, 2 mM ligand, 20 mM Tris, pH 7.5-7.8, 200 mM NaCl, 5 mM DTT, with reservoir solution containing 28% w/v PEG 3350, 200 mM NH4Cl, 5 mM DTT, and 5 mM Na2HPO4, X-ray diffraction structure determination and analysis at 1.5 A and 2.7 A resolution, respectively, modeling
Cloning: overexpression of His-tagged NRK1 in Escherichia coli strain BL21(DE3)
Purification: recombinant His-tagged NRK1 from Escherichia coli strain BL21(DE3) by nickel affinity chromatography and gel filtration
Names used: nicotinamide riboside kinase; Nrk; NRK1

Belenky, P.; Christensen, K.C.; Gazzaniga, F.; Pletnev, A.A.; Brenner, C. Nicotinamide riboside and nicotinic acid riboside salvage in fungi and mammals. Quantitative basis for Urh1 and purine nucleoside phosphorylase function in NAD+ metabolism (2009), J. Biol. Chem., 284, 158-164.
Organisms: Saccharomyces cerevisiae, Saccharomyces cerevisiae BY4742
Natural substrates and products: ATP + beta-D-ribosylnicotinamide -> ADP + nicotinamide beta-D-ribonucleotide [Saccharomyces cerevisiae, Saccharomyces cerevisiae BY4742]
Cofactors: ATP [Saccharomyces cerevisiae]
Metals and ions: Mg2+ (required) [Saccharomyces cerevisiae]
Function: metabolism (nicotinamide riboside elevates NAD+ levels via the nicotinamide riboside kinase pathway and by a pathway initiated by splitting the nucleoside into a nicotinamide base followed by nicotinamide salvage. Yeast nicotinic acid riboside utilization largely depends on uridine hydrolase and nicotinamide riboside kinase, and nicotinic acid riboside bioavailability is increased by ester modification) [Saccharomyces cerevisiae]; comparison to the Nrk-independent utilization pathway of nicotinamide riboside in yeast, overview [Saccharomyces cerevisiae]; physiological function (nicotinamide riboside kinase increases the NAD+ levels via convertion of the substrate nicotinamide riboside and thereby extending replicative lifespan and increases Sir2-dependent gene silencing) [Saccharomyces cerevisiae]
Names used: nicotinamide riboside kinase [Saccharomyces cerevisiae]; Nrk [Saccharomyces cerevisiae]

Matsui, A.; Ashihara, H. Nicotinate riboside salvage in plants: presence of nicotinate riboside kinase in mungbean seedlings (2008), Plant Physiol. Biochem., 46, 104-108.
Organisms: Vigna radiata var. radiata
Natural substrates and products: ATP + beta-D-ribosylnicotinate -> ADP + nicotinate beta-D-ribonucleotide (conversion of beta-D-ribosylnicotinate into nicotinate mononucleotide by NaR kinase in cotyledons of mungbean seedlings)
Substrates and products: ATP + beta-D-ribosylnicotinate -> ADP + nicotinate beta-D-ribonucleotide
Cofactors: ATP
Metals and ions: Mg2+ (required)
Specific activity: 0.000009 µmol/min/mg (enzyme in cotyledons, pH 7.6, 27°C)
Function: metabolism (in addition to the seven-component pyridine nucleotide cycle, an eight-component cycle involving nicotinate riboside kinase operates in plants. NaR kinase does not make a significant contribution to salvage for pyridine nucleotide synthesis)
Source tissue: cotyledon (of germinating mungbean seedlings); embryonic axis (lower activity); seedling
pH optimum: 7.6 (assay at)
Temperature optimum: 27 °C (assay at)
Purification: native enzyme partially by ammonium sulfate fractionation
Names used: NaR kinase

Tempel, W.; Rabeh, W.M.; Bogan, K.L.; Belenky, P.; Wojcik, M.; Seidle, H.F.; Nedyalkova, L.; Yang, T.; Sauve, A.A.; Park, H.W.; Brenner, C. Nicotinamide riboside kinase structures reveal new pathways to NAD+ (2007), PLoS Biol., 5, e263.
Organisms: Homo sapiens
Protein: NMRK2 (Q9NPI5), NMRK1 (Q9NWW6) (NMRK2 (Q9NPI5): Nrk2; Nrk2; NMRK1 (Q9NWW6): Nrk1; Nrk1)
Natural substrates and products: ATP + beta-D-ribosylnicotinate -> ADP + nicotinate beta-D-ribonucleotide (nicotinic acid riboside is a specific substrate of human Nrk enzymes); Asp35 and Glu100 in Nrk2 are essential residues for function in vivo; Asp36 and Glu98 in Nrk1 are essential residues for function in vivo
Substrates and products: ATP + beta-D-ribosylnicotinamide -> ADP + nicotinamide beta-D-ribonucleotide (beta-D-ribosylnicotinamide is an NAD+ precursor utilized via the Nrk and Preiss-Hander pathways); ATP + cytidine -> ADP + CMP; ATP + cytidine -> ADP + CMP (low activity with Nrk1); ATP + nicotinamide mononucleotide -> ADP + nicotinamide mononucleotide phosphate; ATP + tiazofurin -> ADP + ?; ATP + tiazofurin -> ADP + ? (a relatively good Nrk1 substrate); ATP + uridine -> ADP + UMP; ATP + uridine -> ADP + UMP (low activity with Nrk1); GTP + beta-D-ribosylnicotinate -> GDP + nicotinate beta-D-ribonucleotide (nicotinic acid riboside is a specific substrate of human Nrk enzymes); substrate specificity of recombinant Nrk1 and Nrk2, overview. Classification of Nrk1 as an nicotinic acid riboside and tiazofurin:ATP or GTP kinase, Nrk1 displays a 340fold preference for nicotinic acid riboside over cytidine in the KM term and a 500fold preference over either cytidine or uridine in the kcat/KM term. Poor cytidine monophosphate-forming activity of the enzyme. Structural basis of substrate specificity, overview. Base recognition in the Nrk1 nucleoside-binding site excludes uridine but supports beta-D-ribosylnicotinamide phosphorylation; substrate specificity of recombinant Nrk2, overview. Classification of Nrk2 as an ATP-specific nicotinic acid riboside, tiazofurin, and uridine kinase. Poor cytidine monophosphate-forming activity of the enzyme. Structural basis of substrate specificity, overview
Cofactors: ATP (active with Nrk1); ATP (specific for Nrk2); GTP (active with Nrk1); GTP is not with Nrk2
Metals and ions: Mg2+ (required)
KM: 0.051 mM for beta-D-ribosylnicotinamide (Nrk1, with ATP, pH 7.5, 37°C); 0.063 mM for beta-D-ribosylnicotinamide (Nrk2, with ATP, pH 7.5, 37°C); 0.068 mM for beta-D-ribosylnicotinate (Nrk1, with GTP, pH 7.5, 37°C); 0.088 mM for beta-D-ribosylnicotinate (Nrk1, with ATP, pH 7.5, 37°C); 0.11 mM for tiazofurin (Nrk2, with ATP, pH 7.5, 37°C); 0.19 mM for beta-D-ribosylnicotinate (Nrk2, with ATP, pH 7.5, 37°C); 0.27 mM for tiazofurin (Nrk1, with ATP, pH 7.5, 37°C); 1.3 mM for uridine (Nrk2, with ATP, pH 7.5, 37°C); 15 mM for cytidine (Nrk2, with ATP, pH 7.5, 37°C); 17 mM for uridine (Nrk1, with ATP, pH 7.5, 37°C); 30 mM for cytidine (Nrk1, with ATP, pH 7.5, 37°C); 30 mM for beta-D-ribosylnicotinate (Nrk2, with GTP, pH 7.5, 37°C)
kcat: 0.21 s-1 for uridine (Nrk1, with ATP, pH 7.5, 37°C); 0.21 s-1 for beta-D-ribosylnicotinamide (Nrk1, with ATP, pH 7.5, 37°C); 0.34 s-1 for beta-D-ribosylnicotinate (Nrk1, with GTP, pH 7.5, 37°C); 0.34 s-1 for beta-D-ribosylnicotinamide (Nrk2, with ATP, pH 7.5, 37°C); 0.35 s-1 for tiazofurin (Nrk1, with ATP, pH 7.5, 37°C); 0.48 s-1 for cytidine (Nrk1, with ATP, pH 7.5, 37°C); 0.49 s-1 for tiazofurin (Nrk2, with ATP, pH 7.5, 37°C); 0.6 s-1 for beta-D-ribosylnicotinate (Nrk1, with ATP, pH 7.5, 37°C); 0.75 s-1 for beta-D-ribosylnicotinate (Nrk2, with ATP, pH 7.5, 37°C); 0.82 s-1 for cytidine (Nrk2, with ATP, pH 7.5, 37°C); 1.1 s-1 for uridine (Nrk2, with ATP, pH 7.5, 37°C); 1.7 s-1 for beta-D-ribosylnicotinate (Nrk2, with GTP, pH 7.5, 37°C)
kcat/KM: 0.012 mM-1 s-1 for uridine (Nrk1, with ATP, pH 7.5, 37°C); 0.016 mM-1 s-1 for cytidine (Nrk1, with ATP, pH 7.5, 37°C); 0.055 mM-1 s-1 for cytidine (Nrk2, with ATP, pH 7.5, 37°C); 0.057 mM-1 s-1 for beta-D-ribosylnicotinate (Nrk2, with GTP, pH 7.5, 37°C); 0.85 mM-1 s-1 for uridine (Nrk2, with ATP, pH 7.5, 37°C); 1.3 mM-1 s-1 for tiazofurin (Nrk1, with ATP, pH 7.5, 37°C); 3.9 mM-1 s-1 for beta-D-ribosylnicotinate (Nrk2, with ATP, pH 7.5, 37°C); 4.1 mM-1 s-1 for beta-D-ribosylnicotinamide (Nrk1, with ATP, pH 7.5, 37°C); 4.5 mM-1 s-1 for tiazofurin (Nrk2, with ATP, pH 7.5, 37°C); 5 mM-1 s-1 for beta-D-ribosylnicotinate (Nrk1, with GTP, pH 7.5, 37°C); 5.4 mM-1 s-1 for beta-D-ribosylnicotinamide (Nrk2, with ATP, pH 7.5, 37°C); 6.8 mM-1 s-1 for beta-D-ribosylnicotinate (Nrk1, with ATP, pH 7.5, 37°C)
Function: evolution (the enzyme is structurally similar to Rossmann fold metabolite kinases); metabolism (the enzyme is involved in the eukaryotic nicotinamide riboside kinase, Nrk, pathway, which is induced in response to nerve damage and promotes replicative life span in yeast, converts nicotinamide riboside to NAD+ by phosphorylation and adenylylation, overview. Nicotinic acid riboside is utilized in vivo by Urh1, Pnp1, and Preiss-Handler salvage)
Variants: D35A (site-directed mutagenesis of Nrk2); D36A (site-directed mutagenesis of Nrk1); E100A (site-directed mutagenesis of Nrk2, mutant activity in ATP-dependent phosphorylation is below the level of detection); E174R (site-directed mutagenesis of Nrk2); E98A (site-directed mutagenesis of Nrk1, mutant activity in ATP-dependent phosphorylation is below the level of detection)
Subunits: the ADP-binding site includes P-loop sequence Gly-Val-Thr-Asn-Ser-Gly-Lys-Thr, residues 10-17
pH optimum: 7.5 (assay at)
Temperature optimum: 37 °C (assay at)
Crystal structure: Nrk1 bound to nucleoside and nucleotide substrates and products, i.e. nicotinamide mononucleotide, ADP, tiazofurin, beta-D-ribosylnicotinate with AppNHp, and beta-D-ribosylnicotinate alone, addition of 10 mM ligand and 20 mM MgCl2, overview. Usage of different crystallization solutions depending on the ligand, containing PEG 2000 mono-methylether or PEG 3350 or PEG 4000 at 15-35%, at pH 5.0-8.0, with 0.2 M NaH2PO4, and different buffers, X-ray diffraction structure determination and analysis at 1.32-1.95 A resolution, molecular replacement
Cloning: His-tagged wild-type Nrk1 expression in Escherichia coli, expression of wild-type and mutant Nrk1 from the GAL1 promoter on a LEU2 plasmid in Saccharomyces cerevisiae strain BY278; His-tagged wild-type Nrk2 expression in Escherichia coli, expression of wild-type and mutant Nrk2 from the GAL1 promoter on a LEU2 plasmid in Saccharomyces cerevisiae strain BY278
Purification: recombinant Nrk1 and Nrk2 from Escherichia coli by metal chelate affinity chromatography; recombinant Nrk2 from Escherichia coli by metal chelate affinity chromatography
Names used: nicotinamide riboside kinase; NRK1; Nrk2

Zamporlini, F.; Ruggieri, S.; Mazzola, F.; Amici, A.; Orsomando, G.; Raffaelli, N. Novel assay for simultaneous measurement of pyridine mononucleotides synthesizing activities allows dissection of the NAD+ biosynthetic machinery in mammalian cells (2014), FEBS J., 281, 5104-5119.
Organisms: Homo sapiens
Substrates and products: ATP + beta-D-ribosylnicotinate -> ADP + nicotinate beta-D-ribonucleotide; development of a highly sensitive, rapid and specific coupled enzymatic assay that allows simultaneous determination of NRK activitiy, as well as of nicotinic acid phosphoribosyltransferase, quinolinic acid phosphoribosyltransferase, and nicotinamide phosphoribosyltransferase activities, in various biological samples of various origins, evaluation and optimization using liver extracts, overview
Function: metabolism (distinct metabolic routes, starting from various precursors, are known to support NAD+ biosynthesis with tissue/cell-specific efficiencies, probably reflecting differential expression of the corresponding rate-limiting enzymes, i.e. nicotinamide phosphoribosyltransferase, quinolinate phosphoribosyltransferase, nicotinate phosphoribosyltransferase and nicotinamide riboside kinase); physiological function (nicotinamide riboside is a relevant NAD+ precursor)
Source tissue: brain; heart; kidney; liver; lung; ubiquitous expression of nicotinamide riboside kinase in tissues and cell lines; skeletal muscle; spleen
Application: diagnostics (screening of tumors for NRK activity is necessary for the design of efficient NamPRT-targeted antitumor therapy)
Names used: NR kinase; Nrk

Sociali, G.; Raffaghello, L.; Magnone, M.; Zamporlini, F.; Emionite, E.; Sturla, L.; Bianchi, G.; Vigliarolo, T.; Nahimana, A.; Nencioni, A.; Raffaelli, N.; Bruzzone, S Antitumor effect of combined NAMPT and CD73 inhibition in an ovarian cancer model (2016), Oncotarget, 7, 2968-2984.
Organisms: Homo sapiens
Protein: NMRK1 (Q9NWW6)
Natural substrates and products: the main NRK activity in human OVCAR-3 cells is due to the expression of enzyme NRK1
Function: malfunction (in NRK1-silenced cells, both nicotinamide riboside- and NMN-mediated rescue from FK866-induced NAD+ depletion and cell death are potently and significantly reduced, overview)
Source tissue: ovarian carcinoma cell; OVCAR-3 cell
Variants: enzyme NRK1 specific silencing in human ovarian carcinoma cell line OVCAR-3 by NRK1-specific siRNA
Cloning: gene NRK1, quantitative real-time PCR enzyme expression analysis
Names used: nicotinic acid riboside kinase 1; NRK1

Fletcher, R.S.; Lavery, G.G. The emergence of the nicotinamide riboside kinases in the regulation of NAD+ metabolism (2018), J. Mol. Endocrinol., 61, R107-R121 .
Organisms: Homo sapiens
Protein: NMRK2 (Q9NPI5), NMRK1 (Q9NWW6)
Natural substrates and products: ATP + beta-D-ribosylnicotinate -> ADP + nicotinate beta-D-ribonucleotide
Cofactors: ATP
Metals and ions: Mg2+ (required)
KM: 0.051 mM for beta-D-ribosylnicotinate (with ATP, pH and temperature not specified in the publication); 0.063 mM for beta-D-ribosylnicotinate (with ATP, pH and temperature not specified in the publication)
kcat: 0.21 s-1 for beta-D-ribosylnicotinate (with ATP, pH and temperature not specified in the publication); 0.34 s-1 for beta-D-ribosylnicotinate (with ATP, pH and temperature not specified in the publication)
kcat/KM: 4.12 mM-1 s-1 for beta-D-ribosylnicotinate (with ATP, pH and temperature not specified in the publication); 5.4 mM-1 s-1 for beta-D-ribosylnicotinate (with ATP, pH and temperature not specified in the publication)
Function: metabolism (the enzyme is involved in the NAD+ biosynthesis pathway. In the initial step of the pathway, NRK activity catalyses the phosphorylation of nicotinamide riboside (NR) to nicotinamide mononucleotide (NMN), see for EC 2.7.1.22. Importance of different salvage pathways involved in metabolising the vitamin B3 class of NAD+ precursor molecules, with a particular focus on the nicotinamide riboside kinase pathway at both a tissue-specific and systemic level, regulation of the NRK enzymes, overview. Alternatively, NRK activity can phosphorylate nicotinic acid riboside (NaR) to nicotinic acid mononucleotide (NaMN)); proposed NRK expression in disease and potential therapeutic interventions; physiological function (NRK2 appears to play a redundant role in NAD+ biosynthesis along with NRK1, at least in unchallenged models, its highly regulated expression particularly in times of stress suggest it may have role beyond NAD+ metabolism)
Expression: up-regulated (Nmrk2 mRNA expression is substantially induced (over 80fold) in models of lethal cardiomyopathy)
Cloning: gene NMRK1; gene NMRK2
Names used: see also EC 2.7.1.22; nicotinamide riboside kinase 1; nicotinamide riboside kinase 2; NMRK1; NMRK2; NRK1; Nrk2